Causal activity model. Organism: Saccharomyces cerevisiae S288C.

1. histone H4 acetyltransferase activity, enabled by NAT4 [direct assay: PMID 12915400]
2. histone H2A acetyltransferase activity, enabled by NAT4 [mutant phenotype: PMID 12915400]
Other statements:
- NAT4
- histone H4 acetyltransferase activity

Gene products: NAT4

Model: NAT4 acetylates histones H2A and H4